MNXR159863: OA1 3 19F

Reaction: Periplasmic O antigen group O:1 3 19 repeat unit on undecaprenyl diphosphate carrier [side 1] = Periplasmic O antigen group O:1 3 19 repeat unit on undecaprenyl diphosphate carrier [side 2]
Mass and charge balanced. Transport between compartments.
Compounds:
- Periplasmic O antigen group O:1 3 19 repeat unit on undecaprenyl diphosphate carrier (MNXM1094350; biggM:udcdpgal_a1_3_rmn_a1_4_man)

The same reaction in each source database:
- BiGG OA1_3_19F (OA1 3 19F): Periplasmic O antigen group O:1 3 19 repeat unit on undecaprenyl diphosphate carrier [periplasm] = Periplasmic O antigen group O:1 3 19 repeat unit on undecaprenyl diphosphate carrier [cytosol]
